Pathway figure: LPA synthesis routes and signaling pathways through its GPCR receptors, inducing several cellular responses
Paper: Unraveling the Role of Autotaxin and Lysophosphatidic Acid in Alzheimer’s Disease: From Molecular Mechanisms to Therapeutic Potential. Jesús García-de Soto, et al. Int J Mol Sci. 2025 Aug;26(15). PMC12346116, F1
Automatic matches of the figure's words to Homo sapiens gene names (unchecked): LPA, RHOA, RHO, PDK1

Caption: Summary of LPA synthesis routes and signaling pathways through its GPCR receptors, inducing several cellular responses. Abbreviations: ATX—Autotaxin; cAMP—Cyclic adenosine monophosphate; DAG—Diacylglycerol; GPCRs—G-coupled protein receptors; IP3—inositol trisphosphate; LPA—Lysophosphatidic acid; LPC—Lysophosphatidylcholine; LPE—Lysophosphatidylethanolamine; LPS—Lysophosphatidylserine; MAPK—Mitogen-activated kinase; MEK—Mitogen-activated protein kinase kinase; PA—phosphatidic acid; PDK1—phosphoinositide-dependent kinase; PI3K—phosphatidylinositol 3-kinase; PLC—Phospholipase C; PKC—Protein kinase C; RhoA—Ras homolog family member A; ROCK—Rho-associated kinase
